Organism: Bacillus cytotoxicus (strain DSM 22905 / CIP 110041 / 391-98 / NVH 391-98)

Member: tRNA (guanine-N(7)-)-methyltransferase, gene trmB (Bcer98_3362), UniProt A7GTW9, EC 2.1.1.33
  guanosine(46) in tRNA + S-adenosyl-L-methionine = N(7)-methylguanosine(46) in tRNA + S-adenosyl-L-homocysteine [RHEA:42708]
  Evidence for the pathway: by sequence model

Pathway: N(7)-methylguanine-tRNA biosynthesis (trna modification) in Bacillus cytotoxicus (strain DSM 22905 / CIP 110041 / 391-98 / NVH 391-98).
